# EutR regulon

Organism: Roseovarius sp. 217
Source: RegPrecise 3
Regulator type: Transcription factor
Size: 8 genes in 2 operons
Method: comparative genomics reconstruction; positions are relative to the first gene's start codon

Regulated operons:
Operon eutA-eutQ-eutM-eutP-eutB-eutX-eutY
  Sites: GCTGGAAATATATTGACACA at -66 (score 4.8); TGTGGAAACATTTTTACAAA at -36 (score 5.6)
  eutA (ROS217_08284): COG3931: Predicted N-formylglutamate amidohydrolase
  eutQ (ROS217_08289): TRAP-type ethanolamine transport system, small permease component
  eutM (ROS217_08294): TRAP-type ethanolamine transport system, large permease component
  eutP (ROS217_08299): TRAP-type ethanolamine transport system, periplasmic component
  eutB (ROS217_08304): glutamine synthetase family protein
  eutX (ROS217_08309): Aldehyde dehydrogenase (EC 1.2.1.3)
  eutY (ROS217_08314): Alcohol dehydrogenase (EC 1.1.1.1)
Operon eutR
  Sites: TTTGTAAAAATGTTTCCACA at -19 (score 5.6); TGTGTCAATATATTTCCAGC at 11 (score 4.8)
  eutR (ROS217_08279): Transcriptional regulator of ethanolamine utilization, RpiR family

Biological process: Ethanolamine utilization
Effector: Ethanolamine
Regulator family: RpiR
Regulator locus tag: ROS217_08279
Regulog: EutR - Rhodobacterales
